choline-phosphate cytidylyltransferase
Rhea reaction RHEA:18997

Enzyme classification: EC 2.7.7.15, choline-phosphate cytidylyltransferase
Equation: phosphocholine + CTP + H(+) = CDP-choline + diphosphate
Participants:
- phosphocholine [choline phosphate(1−)]: CHEBI:295975; formula C5H13NO4P, charge -1; SMILES C[N+](C)(C)CCOP(=O)([O-])[O-]
- CTP [CTP(4−)]: CHEBI:37563; formula C9H12N3O14P3, charge -4; SMILES Nc1ccn([C@@H]2O[C@H](COP(=O)([O-])OP(=O)([O-])OP(=O)([O-])[O-])[C@@H](O)[C@H]2O)c(=O)n1
- H(+) [hydron]: CHEBI:15378; formula H, charge 1; SMILES [H+]
- CDP-choline [CDP-choline(1−)]: CHEBI:58779; formula C14H25N4O11P2, charge -1; SMILES C[N+](C)(C)CCOP(=O)([O-])OP(=O)([O-])OC[C@H]1O[C@@H](n2ccc(N)nc2=O)[C@H](O)[C@@H]1O
- diphosphate [diphosphate(3−)]: CHEBI:33019; formula HO7P2, charge -3; SMILES O=P([O-])([O-])OP(=O)([O-])O
Reaction SMILES (left to right): C[N+](C)(C)CCOP(=O)([O-])[O-].NC1=NC(=O)N([C@@H]2O[C@H](COP(=O)([O-])OP(=O)([O-])OP(=O)([O-])[O-])[C@@H](O)[C@H]2O)C=C1.[H+]>>C[N+](C)(C)CCOP(=O)([O-])OP(=O)([O-])OC[C@H]1O[C@@H](N2C=CC(N)=NC2=O)[C@H](O)[C@@H]1O.O=P([O-])([O-])OP(=O)([O-])O
Status: approved, chemically balanced.
Gene Ontology function: GO:0004105 choline-phosphate cytidylyltransferase activity
Cross-references: MetaCyc 2.7.7.15-RXN; KEGG R01890

Enzymes curated in Swiss-Prot (15 proteins, 11 organisms):
- Arabidopsis thaliana (Mouse-ear cress): CCT2, Choline-phosphate cytidylyltransferase 2 (F4JJE0; physiological direction left-to-right; experimental; PMID:12461134); CCT1, Choline-phosphate cytidylyltransferase 1 (Q9ZV56; physiological direction left-to-right; experimental; PMID:19667100)
- Cricetulus griseus (Chinese hamster) (Cricetulus barabensis griseus): PCYT1A, Choline-phosphate cytidylyltransferase A (P49584; physiological direction left-to-right; experimental; PMID:8185307)
- Homo sapiens (Human): PCYT1A, Choline-phosphate cytidylyltransferase A (P49585; physiological direction left-to-right; experimental; PMID:10480912, PMID:30559292, PMID:7918629); PCYT1B, Choline-phosphate cytidylyltransferase B (Q9Y5K3; physiological direction left-to-right; experimental; PMID:10480912, PMID:9593753)
- Mus musculus (Mouse): Pcyt1a, Choline-phosphate cytidylyltransferase A (P49586; physiological direction left-to-right; experimental; PMID:12842190); Pcyt1b, Choline-phosphate cytidylyltransferase B (Q811Q9; physiological direction left-to-right; experimental; PMID:12842190)
- Rattus norvegicus (Rat): Pcyt1a, Choline-phosphate cytidylyltransferase A (P19836; physiological direction left-to-right; experimental; PMID:12718547, PMID:19783652, PMID:2166941, PMID:24275660, PMID:639816, PMID:8185307, PMID:8381041); Pcyt1b, Choline-phosphate cytidylyltransferase B (Q9QZC4; physiological direction left-to-right; by similarity)
- Saccharomyces cerevisiae (strain ATCC 204508 / S288c) (Baker's yeast): PCT1, Choline-phosphate cytidylyltransferase (P13259; physiological direction left-to-right; experimental; PMID:2826147)
- Streptococcus pneumoniae (strain ATCC BAA-255 / R6): licC, Choline-phosphate cytidylyltransferase (Q8DPI6; physiological direction left-to-right; experimental; PMID:11466299, PMID:11706035, PMID:11786295, PMID:31420548, PMID:8837483)
- Caenorhabditis elegans: pcyt-1, Putative choline-phosphate cytidylyltransferase (P49583)
- Haemophilus influenzae (strain ATCC 51907 / DSM 11121 / KW20 / Rd): licC, Choline-phosphate cytidylyltransferase (P14183; physiological direction left-to-right; by similarity)
- Plasmodium falciparum (isolate K1 / Thailand): CTP, Choline-phosphate cytidylyltransferase (P49587)
- Schizosaccharomyces pombe (strain 972 / ATCC 24843) (Fission yeast): SPCC1827.02c, Probable choline-phosphate cytidylyltransferase (O74975)

Literature: PMID:12718547, PMID:2850176, PMID:9692923, PMID:2826147, PMID:19783652
